ChAHP complex assembly

Organism: Homo sapiens
Source: Reactome R-HSA-9940465

Part of: CHD3, CHD4, CHD5 subfamily

In addition to acting monomerically or as part of various NuRD complexes, CHD4 also plays a role as a component of ChAHP1 and ChAHP2 complexes (reviewed in Alendar and Berns, 2021). These complexes also contain ADNP or ADNP2, respectively, along with a member of the CBX/HP1 family, and act to control expression of target genes, SINE and ERV elements (Ostapcuk et al, 2018; Kaaij et al, 2019; Ahel et al, 2024; Karimi et al, 2025; Clemot-Dupont et al, 2025).
Evidence (PubMed): 31491387, 34725129, 38960717, 39808658, 29795351, 39824190

Steps in order:

1. Formation of ChAHP complex
ChAHP is a CHD4-containing complex that plays a role in large scale chromatin organization. In addition to CHD4, the complex also contains CBX1 or CBX3 (also known as HP1 beta and HP1 gamma, respectively) and the transcription factor ADNP (activity-dependent neuroprotector homeobox protein) (Ostapcuk et al, 2018; Kaaij et al, 2019). ChAHP competes for binding at a subset of SINE B2 CTCF-binding sites in the genome to decrease chromatin accessibility (Ostapcuk et al, 2018; Kaaij et al, 2019). ChAHP is recruited to chromatin through sequence-specific binding of ADNP to a GCCCCCTGGAG motif (Ostapcuk et al, 2019). Mutations in ADNP that abrogate the interaction with CBX proteins increase expression of ADNP-target genes, and in humans are associated with autism and neurodevelopmental disorders (Helsmoortel et al, 2014; Ostapcuk et al, 2018; Clemot-Dupont et al, 2025)
Inputs: ADNP + CHD4 + CBX1,CBX3
Outputs: ChAHP complex
Compartment: nucleoplasm
Where:
  CBX1,CBX3 = any of CBX1, CBX3
  ChAHP complex = complex of ADNP, CHD4, CBX1,CBX3
Evidence (PubMed): 31491387, 24531329, 39808658, 29795351
Next: step 2

2. ChAHP binds SINE elements
The ChAHP complex binds in a sequence-specific manner to ADNP motifs at SINE elements, as assessed by ChIP seq in mouse ES cells (Ostapcuk et al, 2018; Kaaij et al, 2019). Although ChAHP contains CBX1 and/or CBX3 (also known as HP1 beta and gamma respectively), which are known to bind with H3K9 trimethylated histones, recruitment of ChAHP is not substantially affected by mutation of the CBX3 chromodomain that mediates the interaction with H3K9me3. Instead, ADNP appears to target the complex to target genes as evidenced by the loss of ChIP seq peaks in Adnp-/- cells as well as motif mutational analysis at the Igfbp4 locus in mouse cells (Ostapcuk et al, 2018; Kaaij et al, 2019).
Inputs: ChAHP complex + SINE element
Outputs: ChAHP complex:SINE element
Compartment: nucleoplasm
Where:
  ChAHP complex:SINE element = complex of ChAHP complex, SINE element
Evidence (PubMed): 31491387, 29795351

3. Formation of ChAHP2 complex
Based on studies in mouse and in vitro studies with human proteins, the ChAHP2 complex consists of ATP-dependent chromatin remodeller CHD4, the HP1 protein CBX1 and the DNA-binding transcription factor ADNP2 (Ostapcuk et al, 2018; Ahel et al, 2024). ChAHP2 is recruited to ERV and LINE elements by virtue of CBX1-mediated binding to H3K9 trimethylated histones. Consistent with this, abrogation of the CBX1-interaction motif on ADNP2 abolishes the recruitment of ChAHP2 to the DNA as assessed by ADNP2-directed ChIP-seq (Ahel et al, 2024).
Inputs: ADNP2 + CHD4 + CBX1
Outputs: ChAHP2 complex
Compartment: nucleoplasm
Where:
  ChAHP2 complex = complex of ADNP2, CHD4, CBX1
Evidence (PubMed): 38960717, 29795351
Next: step 4

4. ChAHP2 binds H3K9me3 at LTR and LINE elements
ChAHP2 binds to H3K9 trimethylated nucleosomes at long interspersed nuclear elements (LINEs) and at other retrotransposons including endogenous retrovirus elements (ERVs) (Ahel et al, 2024). Binding is mediated by interaction between CBX1/HP1 beta and methylated histones (Ahel et al, 2024; Lachner et al, 2001).
Inputs: ChAHP2 complex + LTR and LINE elements with H3K9me3
Outputs: ChAHP2:H3K9me3 LTR and LINE elements
Compartment: nucleoplasm
Where:
  LTR and LINE elements with H3K9me3 = any of LTR element with H3K9me3, LINE element with H3K9me3
  LTR element with H3K9me3 = complex of Nucleosome with Replicative H3K9me3, LTR element
  Nucleosome with Replicative H3K9me3 = complex of 2 HIST1H4 (H4C1), 2 Histone H2B, 2 Replicative Histone H3 (H3K9me3), 2 Histone H2A
  Histone H2B = any of HIST1H2BK, HIST3H2BB, HIST1H2BA (H2BC1), HIST1H2BC (H2BC4), HIST1H2BD (H2BC5), HIST1H2BL, HIST1H2BN, HIST1H2BM, HIST1H2BB (H2BC3), HIST1H2BH (H2BC9), HIST1H2BO, HIST2H2BE, HIST1H2BJ, H2BFS (H2BC12L)
  Replicative Histone H3 (H3K9me3) = any of Me3K10-HIST1H3A (H3C1), Me3K10-HIST2H3A (H3C15)
  Me3K10-HIST1H3A (H3C1): with N6,N6,N6-trimethyl-L-lysine at 10
  Me3K10-HIST2H3A (H3C15): with N6,N6,N6-trimethyl-L-lysine at 10
  Histone H2A = any of Histone H2A-Bbd (H2AB1), HIST1H2AB (H2AC4), HIST1H2AJ, HIST1H2AD (H2AC7), HIST1H2AC (H2AC6), HIST2H2AA3, HIST2H2AC, H2AFJ (H2AJ), H2AFV (H2AZ2), H2AFX (H2AX)
  LINE element with H3K9me3 = complex of Nucleosome with Replicative H3K9me3, LINE element
  ChAHP2:H3K9me3 LTR and LINE elements = complex of ChAHP2 complex, LTR and LINE elements with H3K9me3
Evidence (PubMed): 11242053, 38960717

Participating genes (32): ADNP, ADNP2, CBX1, CBX3, CHD4, H2AB1, H2AC14, H2AC18, H2AC20, H2AC4, H2AC6, H2AC7, H2AJ, H2AX, H2AZ2, H2BC1, H2BC11, H2BC12, H2BC12L, H2BC13, H2BC14, H2BC15, H2BC17, H2BC21, H2BC26, H2BC3, H2BC4, H2BC5, H2BC9, H3C1, H3C15, H4C1